TTLL6 (Homo sapiens): relations recorded in Comparative Toxicogenomics Database
This database curates links between chemicals and genes. Its gene-to-gene pairs are inferred by rule, often only because both genes are linked to the same chemical, so the cited papers may not show a direct effect.

TTLL6 has its expression controlled by NOG [PMID 27188386].
TTLL6 is affected by Aflatoxin B2 alpha [PMID 30157460]; aflatoxin B1 [PMID 27153756]; benzo[a]pyrene [PMID 27901495]; benzo[e]pyrene [PMID 30157460]; bis(2-ethylhexyl) phthalate [PMID 31163220]; butanal [PMID 26079696]; carbamazepine [PMID 25979313]; cisplatin [PMID 27392435]; dorsomorphin [PMID 27188386]; ethylparaben [PMID 37690743]; mercury dibromide [PMID 26272509, 27188386]; methapyrilene [PMID 30157460]; methylmercury chloride [PMID 28001369]; panobinostat [PMID 27188386]; phenylmercury acetate [PMID 26272509, 27188386]; silicon dioxide [PMID 25895662]; trichostatin A [PMID 24935251, 26272509, 27188386]; valproic acid [PMID 17292431, 25979313, 26272509, 27188386, 29154799]; vorinostat [PMID 27188386].